RHEA:43204: 16S rRNA (cytidine(1409)-2'-O)-methyltransferase

Enzyme classification: EC 2.1.1.227, 16S rRNA (cytidine(1409)-2'-O)-methyltransferase
Equation: cytidine(1409) in 16S rRNA + S-adenosyl-L-methionine = 2'-O-methylcytidine(1409) in 16S rRNA + S-adenosyl-L-homocysteine + H(+)
Left side:
- cytidine(1409) in 16S rRNA: GENERIC:10405; reactive part CMP residue (CHEBI:82748, position 1409)
- S-adenosyl-L-methionine [S-adenosyl-L-methionine zwitterion]: CHEBI:59789; formula C15H23N6O5S, charge 1; SMILES C[S+](CC[C@H]([NH3+])C(=O)[O-])C[C@H]1O[C@@H](n2cnc3c(N)ncnc32)[C@H](O)[C@@H]1O
Right side:
- 2'-O-methylcytidine(1409) in 16S rRNA: GENERIC:10406; reactive part 2'-O-methylcytidine 5'-phosphate residue (CHEBI:74495, position 1409)
- S-adenosyl-L-homocysteine [S-adenosyl-L-homocysteine zwitterion]: CHEBI:57856; formula C14H20N6O5S, charge 0; SMILES Nc1ncnc2c1ncn2[C@@H]1O[C@H](CSCC[C@H]([NH3+])C(=O)[O-])[C@@H](O)[C@H]1O
- H(+) [hydron]: CHEBI:15378; formula H, charge 1; SMILES [H+]
Reaction SMILES (left to right): *O[C@H]1[C@@H](O)[C@H](N2C=CC(N)=NC2=O)O[C@@H]1COP(*)(=O)[O-].C[S+](CC[C@H]([NH3+])C(=O)[O-])C[C@H]1O[C@@H](N2C=NC3=C2N=CN=C3N)[C@H](O)[C@@H]1O>>*O[C@H]1[C@@H](OC)[C@H](N2C=CC(N)=NC2=O)O[C@@H]1COP(*)(=O)[O-].NC1=NC=NC2=C1N=CN2[C@@H]1O[C@H](CSCC[C@H]([NH3+])C(=O)[O-])[C@@H](O)[C@H]1O.[H+]
Status: approved, chemically balanced.
Gene Ontology function: GO:0062105 RNA 2'-O-methyltransferase activity
Cross-references: MetaCyc RXN-12462
Specific form of: a ribonucleotide in rRNA + S-adenosyl-L-methionine = a 2'-O-methylribonucleotide in rRNA + S-adenosyl-L-homocysteine + H(+) (RHEA:48628)

Enzymes curated in Swiss-Prot (2 proteins, 2 organisms):
- Mycobacterium tuberculosis (strain ATCC 25618 / H37Rv): tlyA, 16S/23S rRNA (cytidine-2'-O)-methyltransferase TlyA (P9WJ63; experimental; PMID:16857584)
- Mycobacterium tuberculosis (strain CDC 1551 / Oshkosh): tlyA, 16S/23S rRNA (cytidine-2'-O)-methyltransferase TlyA (P9WJ62; by similarity)

Literature: PMID:16857584, PMID:15673735
